Pathway: biotin biosynthesis
Organism: Escherichia coli O8 (strain IAI1)

Class: Cofactor biosynthesis

Member: 8-amino-7-oxononanoate synthase, gene bioF (ECIAI1_0811), UniProt B7M748, EC 2.3.1.47
  6-carboxyhexanoyl-[ACP] + L-alanine + H(+) = (8S)-8-amino-7-oxononanoate + holo-[ACP] + CO2 [RHEA:42288]
  Cofactors: pyridoxal 5'-phosphate
  Function: Catalyzes the decarboxylative condensation of pimeloyl-[acyl-carrier protein] and L-alanine to produce 8-amino-7-oxononanoate (AON), [acyl-carrier protein], and carbon dioxide.
  Evidence for the pathway: by sequence model
Member: Pimeloyl-[acyl-carrier protein] methyl ester esterase, gene bioH (ECIAI1_3555), UniProt B7M1W8, EC 3.1.1.85
  6-carboxyhexanoyl-[ACP] methyl ester + H2O = 6-carboxyhexanoyl-[ACP] + methanol + H(+) [RHEA:42700]
  Location: Cytoplasm
  Function: The physiological role of BioH is to remove the methyl group introduced by BioC when the pimeloyl moiety is complete. It allows to synthesize pimeloyl-ACP via the fatty acid synthetic pathway through the hydrolysis of the ester bonds of pimeloyl-ACP esters.
  Evidence for the pathway: by sequence model

Sub-pathway: biotin from 7,8-diaminononanoate
Step 2 of 2: Biotin synthase, gene bioB (ECIAI1_0810), UniProt B7M747, EC 2.8.1.6
  (4R,5S)-dethiobiotin + (sulfur carrier)-SH + 2 reduced [2Fe-2S]-[ferredoxin] + 2 S-adenosyl-L-methionine = (sulfur carrier)-H + biotin + 2 5'-deoxyadenosine + 2 L-methionine + 2 oxidized [2Fe-2S]-[ferredoxin] [RHEA:22060]
  Cofactors: [4Fe-4S] cluster, [2Fe-2S] cluster
  Function: Catalyzes the conversion of dethiobiotin (DTB) to biotin by the insertion of a sulfur atom into dethiobiotin via a radical-based mechanism.
  Evidence for the pathway: by sequence model
